Possible Homo sapiens genes, matched automatically to the figure's text: PINK1, OPTN, MFN2, PARL

Caption: EA treatment might activate the mitophagy-related PINK1/Parkin signaling pathway through lncRNA-XR_002789763.1 sponging of miR-342-5p to promote Mfn2 ubiquitination, thereby inducing mitophagy and reducing RGC damage in myopic guinea pigs. EA: electroacupuncture; RGCs: retinal ganglion cells; OMM: outer mitochondrial membrane; IMM: inner mitochondrial membrane
Paper: Electroacupuncture alleviates damage to myopic RGCs probably through lncRNA-XR_002789763.1-mediated mitophagy. Xuejun Wang, et al. Chin Med. 2025;20(NA). PMC11787754, F8
Pathway figure: EA treatment might activate the mitophagy-related PINK1/Parkin signaling pathway through lncRNA-XR_002789763
